Fibroblast growth factor 21 reverses high‐fat diet‐induced impairment of vascular function via the anti‐oxidative pathway in ApoE knockout mice
Fibroblast growth factor 21 reverses high‐fat diet‐induced impairment of vascular function via the anti‐oxidative pathway in ApoE knockout mice. Wen‐Pin Huang, et al. J Cell Mol Med. 2022 Apr;26(8):2451-2461. PMC8995458, F5

Proposed scheme of the potential protective effects of FGF21 on EPCs in response to high oxidative stress conditions. In summary, FGF21 improves EPC functions via the Akt/eNOS/NO pathway and reverses endothelial dysfunction under oxidative stress

Text mining of the figure suggests these Homo sapiens genes: FGF21, APOE, MICE
